Reaction: H2O + NADP+ + trans-2-Nonenal <-> H+ + NADPH + trans-2-Nonenoic acid (SABIO-RK)
MetaNetX Reaction: MNXR133379

Homo sapiens: aldehyde dehydrogenase [NAD(P)+] (EC 1.2.1.5).
  H2O + NADP+ + trans-2-Nonenal => trans-2-Nonenoic acid + H+ + NADPH; rate law Michaelis-Menten; recombinant; pH 8, 25 °C; Km(trans-2-Nonenal) 1.2e-05 ± 3e-06 M, Vmax 8.583e-05 ± 4.35e-06 mol s^-1 g^-1, concentration(trans-2-Nonenal) 0 to 0.00012 M, concentration(NADP+) 0.0025 M